Drug: Pravadoline maleate (USAN)
KEGG drug D05598

## Properties
* Formula: C23H26N2O3. C4H4O4
* Exact mass: 494.2053
* Mol weight: 494.5363

## Efficacy
* Analgesic

## Targets
* PTGS1 (COX1)
* PTGS2 (COX2)

## Pathways of the targets
* Arachidonic acid metabolism (hsa00590)

## Class
* Anti-inflammatory
* DG01504  Nonsteroidal anti-inflammatory drug (NSAID)

## Classification
* Drug groups > Anti-inflammatory > DG01504  Nonsteroidal anti-inflammatory drug (NSAID)
* Target-based classification of drugs > Enzymes > Oxidoreductases (EC1) > Prostaglandin synthase > PTGS1 (COX1)
* Target-based classification of drugs > Enzymes > Oxidoreductases (EC1) > Prostaglandin synthase > PTGS2 (COX2)

## Cross-references
* CAS: 92623-84-2
* PubChem: 47207261
* LigandBox: D05598
